MNXR131875: exo-alpha-sialidase

Reaction: Sialyl-alpha-(2,3)-lactose (MNXM162867) + 4-methylumbelliferyl beta-D-galactoside (MNXM164312) = Sialyl-4-methylumbelliferyl-beta-D-galactoside (MNXM169107) + beta-lactose (MNXM734837)
Not balanced or not checked.
Compounds:
- Sialyl-alpha-(2,3)-lactose (MNXM162867; sabiorkM:28304)
- 4-methylumbelliferyl beta-D-galactoside (MNXM164312; chebi:91116), C16H18O8, charge 0, SMILES CC1=CC(=O)OC2=C1C=CC(O[C@@H]1O[C@H](CO)[C@H](O)[C@H](O)[C@H]1O)=C2
- Sialyl-4-methylumbelliferyl-beta-D-galactoside (MNXM169107; sabiorkM:28591)
- beta-lactose (MNXM734837; chebi:36218), C12H22O11, charge 0, SMILES OC[C@H]1O[C@@H](O[C@H]2[C@H](O)[C@@H](O)[C@H](O)O[C@@H]2CO)[C@H](O)[C@@H](O)[C@H]1O
EC numbers: 3.2.1.18 (exo-alpha-sialidase)

The same reaction in each source database:
- SABIO-RK 13243: 4-Methylumbelliferyl-beta-D-galactoside + Sialyl-alpha-(2,3)-lactose = Lactose + Sialyl-4-methylumbelliferyl-beta-D-galactoside
